Organism: Brucella abortus biovar 1 (strain 9-941)

Sub-pathway: menaquinol from 1,4-dihydroxy-2-naphthoate
Step 2 of 2: Ubiquinone/menaquinone biosynthesis C-methyltransferase UbiE, gene ubiE (BruAb2_1006), UniProt Q576Q0, EC 2.1.1.163, 2.1.1.201
  a 2-demethylmenaquinol + S-adenosyl-L-methionine = a menaquinol + S-adenosyl-L-homocysteine + H(+) [RHEA:42640]
  a 2-methoxy-6-(all-trans-polyprenyl)benzene-1,4-diol + S-adenosyl-L-methionine = a 5-methoxy-2-methyl-3-(all-trans-polyprenyl)benzene-1,4-diol + S-adenosyl-L-homocysteine + H(+) [RHEA:28286]
  Evidence for the pathway: by sequence model

Pathway: menaquinone biosynthesis (quinol/quinone metabolism) in Brucella abortus biovar 1 (strain 9-941).
